fucoidan degradation locus of Neorhodopirellula lusitana (PUL0781)
============================================================

Experimentally studied polysaccharide utilization locus (dbCAN-PUL).
Substrate: fucoidan
Direction: degradation
Organism: Neorhodopirellula lusitana
Genome: NZ_CAWLDM010000001.1, 4971656-5000661
Loci: 
Evidence: RNA-seq, differential gene expression, HPAEC-PAD, SDS-PAGE, para-hydroxybenzoic acid (PAHBAH) assay, reducing-sugar assay, Carbohydrate Polyacrylamide Gel Electrophoresis (C-PAGE), enzyme activity assay 
PMID: 39738071
CAZyme families: GH116,GH29,GH95
Paper: Mechanisms of recalcitrant fucoidan breakdown in marine Planctomycetota. 39738071, Nat Commun. 2024 Dec 30;15(1):10906. doi: 10.1038/s41467-024-55268-w.

Marine brown algae produce the highly recalcitrant polysaccharide fucoidan, contributing to long-term oceanic carbon storage and climate regulation. Fucoidan is degraded by specialized heterotrophic bacteria, which promote ecosystem function and global carbon turnover using largely uncharacterized mechanisms. Here, we isolate and study two Planctomycetota strains from the microbiome associated with the alga Fucus spiralis, which grow efficiently on chemically diverse fucoidans. One of the strains appears to internalize the polymer, while the other strain degrades it extracellularly. Multi-omic approaches show that fucoidan breakdown is mediated by the expression of divergent polysaccharide utilization loci, and endo-fucanases of family GH168 are strongly upregulated during fucoidan digestion. Enzymatic assays and structural biology studies reveal how GH168 endo-fucanases degrade various fucoidan cores from brown algae, assisted by auxiliary hydrolytic enzymes. Overall, our results provide insights into fucoidan processing mechanisms in macroalgal-associated bacteria.

Genes in order:

ACI5KW_RS17950, 1-1656 (-): sulfatase
ACI5KW_RS17955, 2029-3450 (+): sulfatase
ACI5KW_RS17960, 3651-3890 (-): hypothetical protein
ACI5KW_RS17965, 4370-4540 (-): hypothetical protein
ACI5KW_RS17970, 4744-5988 (-): signal transduction protein, SBP_bac_10
ACI5KW_RS17975, 6233-8284 (-): signal transduction protein, Pkinase
ACI5KW_RS17980, 8329-8949 (-): transcription factor, GerE
ACI5KW_RS17985, 9520-12009 (+): CAZyme, GH95
ACI5KW_RS17990, 12499-14727 (+): right-handed parallel beta-helix repeat-containing protein
ACI5KW_RS17995, 14811-18269 (+): CAZyme, GH116
ACI5KW_RS18000, 18394-19785 (+): CAZyme, GH29
ACI5KW_RS18005, 19853-21298 (+): sulfatase
ACI5KW_RS18010, 21394-22809 (+): sulfatase
ACI5KW_RS18015, 22812-24299 (+): sulfatase
ACI5KW_RS18020, 24343-25908 (+): sulfatase family protein
ACI5KW_RS18025, 25994-27475 (+): CAZyme, GH29
ACI5KW_RS18030, 27480-29006 (+): sulfatase family protein